Limonene degradation pathway (EAWAG Biocatalysis/Biodegradation Database)

Limonene (4-isopropenyl-1-methyl-cyclohexene), a monocyclic monoterpene, is the most widespread terpene in the world and is formed by more than 300 plants. (+)-(4R)-limonene is its most widespread form (van der Werf et al., 1999). Limonene is the major constituent of citrus essential oils and is used as a raw material for the chemical synthesis of terpene resin adhesives and flavor materials, such as menthol and carvone.
So far, five different microbial biotransformation pathways for limonene have been proposed. In the middle branch, a soil Pseudomonassp. degradates limonene in the same way as Rhodococcus erythropolis DCL14, but its final product is 1-hydroxy-2-oxolimonene rather than 3-isopropenyl-6-oxoheptanoyl-CoA. The middle branch shows a pathway for (+)-(4R)-limonene; a similar pathway using many of the same enzymes is known for (-)-(4S)-limonene (van der Werf et al., 1999).
The following is a text-format limonene degradation pathway. Organisms which can initiate the pathway are given, but other organisms may also carry out later steps. Follow the links for more information on compounds or reactions.
Organisms known to start this pathway: Arxula adeninivorans; Aspergillus cellulosae; Bacillus stearothermophilus; Cladosporium sp.; Hormonema sp.; Penicillium digitatum; Pseudomonas gladioli; Pseudomonas putida; Pseudomonas sp.; Rhodococcus erythropolis DCL14; Yarrowia lipolytica.

Reactions in order from the starting compound:
1. limonene 6-monooxygenase (EC 1.14.13.48): Limonene (CC(=C)C1CCC(C)=CC1) + NADPH + O2 => Carveol (CC(=C)C1CC=C(C)C(O)C1) + NADP+ + OH-; reference: Savithiry N, Gage D, Fu W, Oriel P. Biodegradation (1998) 9(5): 337-41.
2. limonene 7-monooxygenase (EC 1.14.13.49): Limonene (CC(=C)C1CCC(C)=CC1) + NADPH + O2 => Perillyl alcohol (CC(=C)C1CCC(CO)=CC1) + NADP+ + OH-; rule bt0332: aliphatic Methyl [H0] to primary Alcohol; reference: Ballal NR, Bhattacharyya PK, Rangachari PN. Biochem Biophys Res Commun (1966) 23(4): 473-8.
3. limonene 3-hydroxylase (EC 1.14.13.47): Limonene (CC(=C)C1CCC(C)=CC1) + NADPH + O2 => Isopiperitenol (CC(=C)C1CCC(C)=CC1O) + NADP+ + OH-; reference: van Dyk, M. S., van Rensburg, E., & Moleleki, N. (1998). Biotechnology Letter, 20(4), 431-436.
4. limonene 8-hydratase (EC 4.2.1.-): Limonene (CC(=C)C1CCC(C)=CC1) + H2O => alpha-Terpineol (CC1=CCC(CC1)C(C)(C)O); reference: Savithiry N, Cheong TK, Oriel P. Appl Biochem Biotechnol (1997) 63-65: 213-20.
5. limonene 1,2-monooxygenase (EC 1.14.13.107): (+)-(4R)-Limonene (CC(=C)[C@@H]1CCC(C)=CC1) + NADH + O2 => (4R)-Limonene-1,2-epoxide (CC(=C)[C@@H]1CCC2(C)OC2C1) + NAD+ + OH-; reference: van der Werf MJ, Swarts HJ, de Bont JA. Appl Environ Microbiol (1999) 65(5): 2092-102.
6. carveol dehydrogenase (EC 1.1.1.243): Carveol (CC(=C)C1CC=C(C)C(O)C1) + NADP+ => Carvone (CC(=C)C1CC=C(C)C(=O)C1) + NADPH + H+; rule bt0002: secondary Alcohol to Ketone; reference: Savithiry N, Gage D, Fu W, Oriel P. Biodegradation (1998) 9(5): 337-41.
7. perillyl alcohol dehydrogenase (EC 1.1.1.144): Perillyl alcohol (CC(=C)C1CCC(CO)=CC1) + NAD+ => Perillyl aldehyde (CC(=C)C1CCC(C=O)=CC1) + NADH + H+; rule bt0001: primary Alcohol to Aldehyde; reference: Ballal NR, Bhattacharyya PK, Rangachari PN. Biochem Biophys Res Commun (1966) 23(4): 473-8.
8. isopiperitenol dehydrogenase (EC 1.1.1.223): Isopiperitenol (CC(=C)C1CCC(C)=CC1O) + NAD+ => Isopiperitenone (CC(=C)C1CCC(C)=CC1=O) + NADH + H+; rule bt0002: secondary Alcohol to Ketone; reference: Kjonaas RB, Venkatachalam KV, Croteau R. Arch Biochem Biophys (1985) 238(1): 49-60.
9. limonene-1,2-epoxide hydrolase (EC 3.3.2.8): (4R)-Limonene-1,2-epoxide (CC(=C)[C@@H]1CCC2(C)OC2C1) + H2O => (1S,2S,4R)-Limonene-1,2-diol (CC(=C)[C@@H]1CC[C@](C)(O)[C@@H](O)C1); rule bt0050: Epoxide to Glycol; reference: van der Werf MJ, Swarts HJ, de Bont JA. Appl Environ Microbiol (1999) 65(5): 2092-102.
10. carvone reductase (EC 1.3.-.-): Carvone (CC(=C)C1CC=C(C)C(=O)C1) + 2H+ + 2e- => Dihydrocarvone (CC1CCC(CC1=O)C(C)=C); rule bt0291: Alkene to Alkane; reference: van der Werf MJ, Boot AM. Microbiology (2000) 146 ( Pt 5): 1129-41.
11. aldehyde dehydrogenase (NAD+) (EC 1.2.1.3): Perillyl aldehyde (CC(=C)C1CCC(C=O)=CC1) + NAD+ + H2O => Perillic acid (CC(=C)C1CCC(=CC1)C([O-])=O) + NADH + H+; rule bt0003: Aldehyde to Carboxylate; reference: Dhavalikar RS, Rangachari PN, Bhattacharyya PK. Indian J Biochem (1966) 3(3): 158-64.
12. limonene-1,2-diol dehydrogenase (EC 1.1.99.-): (1S,2S,4R)-Limonene-1,2-diol (CC(=C)[C@@H]1CC[C@](C)(O)[C@@H](O)C1) + DCPIP+ => (1S,4R)-1-Hydroxy-2-oxolimonene (CC(=C)[C@@H]1CC[C@](C)(O)C(=O)C1) + DCPIPH + H+; rule bt0002: secondary Alcohol to Ketone; reference: van der Werf MJ, Swarts HJ, de Bont JA. Appl Environ Microbiol (1999) 65(5): 2092-102.
13. perillyl-CoA synthetase (EC 6.2.1.-): Perillic acid (CC(=C)C1CCC(=CC1)C([O-])=O) + CoA-SH + ATP => Perillyl-CoA (CC(=C)C1CCC(=CC1)C(=O)SCCNC(=O)CCNC(=O)C(O)C(C)(C)COP(O)(=O)OP(O)(=O)OCC1OC(C(O)C1OP(O)(O)=O)n1cnc2c(N)ncnc12) + H2O + ADP/AMP + Pi/PPi; reference: van der Werf MJ, Swarts HJ, de Bont JA. Appl Environ Microbiol (1999) 65(5): 2092-102.
14. 1-hydroxy-2-oxolimonene 1,2-monooxygenase (EC 1.14.13.-): (1S,4R)-1-Hydroxy-2-oxolimonene (CC(=C)[C@@H]1CC[C@](C)(O)C(=O)C1) + NADPH + O2 => (3R)-3-Isopropenyl-6-oxoheptanoate (CC(=C)[C@H](CCC(C)=O)CC([O-])=O) + NADP+ + OH-; via [7-Hydroxy-4-isopropenyl-7-methyl-2-oxo-oxepanone]; rule bt0071: cyclic Ketone to cyclic Ester; rule bt0024: Lactone to Hydroxycarboxylate; reference: van der Werf MJ, Swarts HJ, de Bont JA. Appl Environ Microbiol (1999) 65(5): 2092-102.
15. perillyl-CoA hydratase (EC 4.2.1.-): Perillyl-CoA (CC(=C)C1CCC(=CC1)C(=O)SCCNC(=O)CCNC(=O)C(O)C(C)(C)COP(O)(=O)OP(O)(=O)OCC1OC(C(O)C1OP(O)(O)=O)n1cnc2c(N)ncnc12) + H2O => 2-Hydroxy-4-isopropenylcyclohexane-1-carboxyl-CoA (CC(=C)C1CCC(C(O)C1)C(=O)SCCNC(=O)CCNC(=O)C(O)C(C)(C)COP(O)(=O)OP(O)(=O)OCC1OC(C(O)C1OP(O)(O)=O)n1cnc2c(N)ncnc12); rule bt0021: 1-Oxo 2- or 3-ene derivative to 1-Oxo-3-hydroxy derivative; reference: van der Werf MJ, Swarts HJ, de Bont JA. Appl Environ Microbiol (1999) 65(5): 2092-102.
16. 3-isopropenyl-6-oxoheptanoyl-CoA synthetase (EC 6.2.1.-): (3R)-3-Isopropenyl-6-oxoheptanoate (CC(=C)[C@H](CCC(C)=O)CC([O-])=O) + CoA-SH + ATP => (3R)-3-Isopropenyl -6-oxoheptanoyl-CoA (CC(=O)CC[C@H](CC(=O)SCCNC(=O)CCNC(=O)C(O)C(C)(C)COP(O)(=O)OP(O)(=O)OCC1OC(C(O)C1OP(O)(O)=O)n1cnc2c(N)ncnc12)C(C)=C) + H2O + ADP/AMP + Pi/PPi; reference: van der Werf MJ, Swarts HJ, de Bont JA. Appl Environ Microbiol (1999) 65(5): 2092-102.
17. 2-hydroxy-4-isopropenylcyclohexane-1-carboxyl-CoA dehydrogenase (EC 1.1.-.-): 2-Hydroxy-4-isopropenylcyclohexane-1-carboxyl-CoA (CC(=C)C1CCC(C(O)C1)C(=O)SCCNC(=O)CCNC(=O)C(O)C(C)(C)COP(O)(=O)OP(O)(=O)OCC1OC(C(O)C1OP(O)(O)=O)n1cnc2c(N)ncnc12) => 4-Isopropenyl-2-ketocyclohexane-1-carboxyl-CoA (CC(=C)C1CCC(C(=O)SCCNC(=O)CCNC(=O)C(O)C(C)(C)COP(O)(=O)OP(O)(=O)OCC2OC(C(O)C2OP(O)(O)=O)n2cnc3c(N)ncnc23)C(=O)C1) + 2H+ + 2e-; rule bt0002: secondary Alcohol to Ketone; reference: van der Werf MJ, Swarts HJ, de Bont JA. Appl Environ Microbiol (1999) 65(5): 2092-102.
18. 4-isopropenyl-2-ketocyclohexane-1-carboxyl-CoA hydrolase (EC 3.7.1.-): 4-Isopropenyl-2-ketocyclohexane-1-carboxyl-CoA (CC(=C)C1CCC(C(=O)SCCNC(=O)CCNC(=O)C(O)C(C)(C)COP(O)(=O)OP(O)(=O)OCC2OC(C(O)C2OP(O)(O)=O)n2cnc3c(N)ncnc23)C(=O)C1) + H2O => 3-Isopropenylpimelyl-CoA (CC(=C)C(CCCC(=O)SCCNC(=O)CCNC(=O)C(O)C(C)(C)COP(O)(=O)OP(O)(=O)OCC1OC(C(O)C1OP(O)(O)=O)n1cnc2c(N)ncnc12)CC([O-])=O); rule bt0373: 1,3-Diketone to Ketone + Carboxylate; reference: van der Werf MJ, Swarts HJ, de Bont JA. Appl Environ Microbiol (1999) 65(5): 2092-102.
Shares reactions with the pathways: alpha-Pinene.

Text map:
      |--------------------------------------------|               |-----------------------|

      from the
    alpha-Pinene  ----------+------------------+----------------------+-----------------+
      Pathway               |                  |                      |                 |
         |                  |                  |                      |                 |
         V                  V                  V                      V                 V
      Limonene          Limonene       (+)-(4R)-Limonene          Limonene          Limonene
    Penicillium      Pseudomonas sp.      Rhodococcus           Aspergillus       Ps. gladioli
     digitatum        Aspergillus     erythropolis DCL14        cellulosae          Bacillus
   Ps. gladioli       cellulosae         Pseudomonas sp.       Hormonema sp.   stearothermophilus
Arxula adeninivorans       |                   |                      |         Cladosporium sp.
Yarrowia lipolytica        |                   |                      |           P. digitatum
         |                 |                   |                      |                |
         | limonene 7-     | limonene 6-       | limonene 1,2-        | limonene 3-    | limonene 8-
         | monooxygenase   | monooxygenase     | monooxygenase        | monooxygenase  | hydratase
         V                 V                   V                      V                V
  Perillyl alcohol      Carveol    (4R)-Limonene-1,2-epoxide   Isopiperitenol   alpha-Terpineol
         |                 |                   |                      |
         | perillyl        | carveol           | limonene-1,2-        | isopiperitenol
         | alcohol         | dehydrogenase     | epoxide hydrolase    | dehydrogenase
         | dehydrogenase   |                   |                      |
         V                 V                   V                      V
 Perillyl aldehyde      Carvone   (1S,2S,4R)-Limonene-1,2-diol  Isopiperitenone
         |                 |                   |
         | aldehyde        | carvone           | limonene-1,2-diol
         | dehydrogenase   | reductase         | dehydrogenase
         |                 |                   |
         V                 V                   V
   Perillic acid     Dihydrocarvone   (1S,4R)-1-Hydroxy-
         |                               2-oxolimonene
         |                                     |
         | perillyl-CoA                        | 1-hydroxy-2-
         | synthetase                          | oxolimonene
         V                                     | 1,2-monooxygenase
    Perillyl-CoA                               V
         |                      [(4R)-7-Hydroxy-4-isopropenyl-
         | perillyl-CoA            7-methyl-2-oxo-oxepanone]
         | hydratase                           |
         |                                     | spontaneous reaction
         V                                     |
    2-Hydroxy-4-                               |
isopropenyl cyclohexane-                       V
    1-carboxy-CoA                      (3R)-3-Isopropenyl-
         |                              6-oxoheptanoate
         | 2-hydroxy-4-isopropenyl-            |
         | cyclohexane-1-carboxyl-CoA          | 3-isopropenyl-
         | dehydrogenase                       | 6-oxoheptanoyl-CoA
         V                                     | synthetase
  4-Isopropenyl-                               |
2-ketocyclohexane-                             V
   1-carboxy-CoA                      (3R)-3-Isopropenyl-
         |                            6-oxoheptanoyl-CoA
         | 4-isopropenyl-2-ketocyclo-
         | hexane-1-carboxy-CoA hydrolase
         |
         V
(3R)3-Isopropenyl-
 (3R)pimelyl-CoA